Organism: Mus musculus
Source: miRTarBase
Content: experimentally tested microRNA to target interactions; genes are those of the organism named

Weak evidence from HITS-CLIP聽, PMID 24038734 (1):
Ddit4

microRNA: hsa-miR-6882-3p
